Text mining of the figure suggests these Homo sapiens genes: CXCL12, CXCR4, RAC1, CDC42, RHO

Caption: Schematic representation of CXCL12 and receptor CXCR4/CXCR7 in placenta accrete spectrum disorders (PAS). PAS increased expression of chemokine CXCL12 and receptor CXCR4/CXCR7 in extravillous trophoblastic cells. CXCL12, CXCR4 and CXCR7 could up‐regulate the expression of RhoA, Rac1 and Cdc42 proteins to promote the migration and invasion of extravillous trophoblastic cells and ultimately form PAS through increase of phospho‐MLC and phospho‐AKT in Rho/rock and PI3K/AKT signaling pathway
Paper: The expression and biological function of chemokine CXCL12 and receptor CXCR4/CXCR7 in placenta accreta spectrum disorders. Yu Long, et al. J Cell Mol Med. 2020 Mar;24(5):3167-3182. PMC7077540, Figure 9
Pathway figure: CXCL12 and receptor CXCR4/CXCR7 in placenta accrete spectrum disorders (PAS)
